CEL, carboxyl ester lipase (Homo sapiens)
=========================================

Lipid-related gene in the LIPID MAPS Proteome Database (LMP001787). Gene ID 1056. UniProt X6R868.

Synonyms: BAL; BSDL; BSSL; CELL; CEase; FAP; FAPP; LIPA; MODY8
Map Location: 9q34.3
Summary: The protein encoded by this gene is a glycoprotein secreted from the pancreas into the digestive tract and from the lactating mammary gland into human milk. The physiological role of this protein is in cholesterol and lipid-soluble vitamin ester hydrolysis and absorption. This encoded protein promotes large chylomicron production in the intestine. Also its presence in plasma suggests its interactions with cholesterol and oxidized lipoproteins to modulate the progression of atherosclerosis. In pancreatic tumoral cells, this encoded protein is thought to be sequestrated within the Golgi compartment and is probably not secreted. This gene contains a variable number of tandem repeat (VNTR) polymorphism in the coding region that may influence the function of the encoded protein. [provided by RefSeq, Jul 2008]
Similarity: Belongs to the type-B carboxylesterase/lipase family.
KEGG pathways: Fat digestion and absorption; Pancreatic secretion
Reactome pathways: Digestion of dietary lipid
GO function: hydrolase activity (IEA)
Domains: Alpha/Beta hydrolase fold; Carboxylesterase type B, active site; Carboxylesterase, type B